Type: microRNA
Organism: Homo sapiens

Targets:
1. [this microRNA] represses the expression of DKK3 by post transcriptional regulation. PMID 21572098

Regulator: hsa-miR-92b-5p
Identifier: URS00001A7F58_9606